Reaction: PMF (MNXM01) [side 1] + octadecanoyl-CoA (MNXM1104352) [side 1] + diphosphate (MNXM11) [side 1] + AMP (MNXM728294) [side 1] = PMF (MNXM01) [side 2] + octadecanoate (MNXM236) [side 2] + ATP (MNXM3) [side 1] + CoA (MNXM727276) [side 1]
Mass and charge balanced. Transport between compartments.
Compounds:
- PMF (MNXM01; mnx:PMF), H, charge 1, SMILES [H+]
- octadecanoyl-CoA (MNXM1104352; chebi:57394), C39H66N7O17P3S, charge -4, SMILES CCCCCCCCCCCCCCCCCC(=O)SCCNC(=O)CCNC(=O)[C@H](O)C(C)(C)COP(=O)([O-])OP(=O)([O-])OC[C@H]1O[C@@H](N2C=NC3=C2N=CN=C3N)[C@H](O)[C@@H]1OP(=O)([O-])[O-]
- diphosphate (MNXM11; chebi:33019), HO7P2, charge -3, SMILES [H]OP(=O)([O-])OP(=O)([O-])[O-]
- AMP (MNXM728294; chebi:456215), C10H12N5O7P, charge -2, SMILES NC1=NC=NC2=C1N=CN2[C@@H]1O[C@H](COP(=O)([O-])[O-])[C@@H](O)[C@H]1O
- octadecanoate (MNXM236; chebi:25629), C18H35O2, charge -1, SMILES CCCCCCCCCCCCCCCCCC(=O)[O-]
- ATP (MNXM3; chebi:30616), C10H12N5O13P3, charge -4, SMILES NC1=NC=NC2=C1N=CN2[C@@H]1O[C@H](COP(=O)([O-])OP(=O)([O-])OP(=O)([O-])[O-])[C@@H](O)[C@H]1O
- CoA (MNXM727276; chebi:57287), C21H32N7O16P3S, charge -4, SMILES CC(C)(COP(=O)([O-])OP(=O)([O-])OC[C@H]1O[C@@H](N2C=NC3=C2N=CN=C3N)[C@H](O)[C@@H]1OP(=O)([O-])[O-])[C@@H](O)C(=O)NCCC(=O)NCCS

The same reaction in each source database:
- BiGG: AMP C10H12N5O7P [cytosol] + H+ [cytosol] + Diphosphate [cytosol] + Stearoyl-CoA (n-C18:0CoA) [cytosol] = ATP C10H12N5O13P3 [cytosol] + Coenzyme A [cytosol] + H+ [periplasm] + Octadecanoate (n-C18:0) [periplasm]
- Rhea: octadecanoate(out) + ATP(in) + CoA(in) + H(+)(out) = octadecanoyl-CoA(in) + AMP(in) + diphosphate(in) + H(+)(in)

Names: Fatty-acid-CoA ligase (octadecanoate transport via vectoral Co-A coupling)

Source identifiers: BiGG FACOAL180t2pp, Rhea 51720
MetaNetX MNXR191018
